Starch degradation locus of Segatella copri DSM 18205 (PUL0766)
============================================================

Experimentally studied polysaccharide utilization locus (dbCAN-PUL).
Substrate: Starch
Direction: degradation
Organism: Segatella copri DSM 18205
Genome: NZ_CP102288.1, 2366674-2377238
Loci: NQ544_10075-NQ544_10095
Evidence: RNA-seq, qRT-PCR, gas chromatography and mass spectrometry, thin layer chromatography
PMID: 39636128
CAZyme families: GH13_44,GH97
Paper: Transcriptional delineation of polysaccharide utilization loci in the human gut commensal Segatella copri DSM18205 and co-culture with exemplar Bacteroides species on dietary plant glycans. 39636128, Appl Environ Microbiol. 2025 Jan 31;91(1):e0175924. doi: 10.1128/aem.01759-24. Epub 2024 Dec 5.

There is growing interest in members of the genus Segatella (family Prevotellaceae) as members of a well-balanced human gut microbiota (HGM). Segatella are particularly associated with the consumption of a diet rich in plant polysaccharides comprising dietary fiber. However, understanding of the molecular basis of complex carbohydrate utilization in Segatella species is currently incomplete. Here, we used RNA sequencing (RNA-seq) of the type strain Segatella copri DSM 18205 (previously Prevotella copri CB7) to define precisely individual polysaccharide utilization loci (PULs) and associated carbohydrate-active enzymes (CAZymes) that are implicated in the catabolism of common fruit, vegetable, and grain polysaccharides (viz. mixed-linkage beta-glucans, xyloglucans, xylans, pectins, and inulin). Although many commonalities were observed, several of these systems exhibited significant compositional and organizational differences vis-a-vis homologs in the better-studied Bacteroides (sister family Bacteroidaceae), which predominate in post-industrial HGM. Growth on beta-mannans, beta(1, 3)-galactans, and microbial beta(1, 3)-glucans was not observed, due to an apparent lack of cognate PULs. Most notably, S. copri is unable to grow on starch, due to an incomplete starch utilization system (Sus). Subsequent transcriptional profiling of bellwether Ton-B-dependent transporter-encoding genes revealed that PUL upregulation is rapid and general upon transfer from glucose to plant polysaccharides, reflective of de-repression enabling substrate sensing. Distinct from previous observations of Bacteroides species, we were unable to observe clearly delineated substrate prioritization on a polysaccharide mixture designed to mimic in vitro diverse plant cell wall digesta. Finally, co-culture experiments generally indicated stable co-existence and lack of exclusive competition between S. copri and representative HGM Bacteroides species (Bacteroides thetaiotaomicron and Bacteroides ovatus) on individual polysaccharides, except in cases where corresponding PULs were obviously lacking. IMPORTANCE: There is currently a great level of interest in improving the composition and function of the human gut microbiota (HGM) to improve health. The bacterium Segatella copri is prevalent in people who eat plant-rich diets and is therefore associated with a healthy lifestyle. On one hand, our study reveals the specific molecular systems that enable S. copri to proliferate on individual plant polysaccharides. On the other, a growing body of data suggests that the inability of S. copri to grow on starch and animal glycans, which dominate in post-industrial diets, as well as host mucin, contributes strongly to its displacement from the HGM by Bacteroides species, in the absence of direct antagonism.

Genes in order:

NQ544_RS10075, 1-1728 (-): CAZyme, GH13_44
NQ544_RS10080, 1795-3897 (-): CAZyme, GH97
NQ544_RS10085, 3925-5652 (-): transporter, TC 8.A.46.1.1
NQ544_RS10090, 5724-8699 (-): transporter, TC 1.B.14.6.1
NQ544_RS10095, 8928-10565 (+): signal transduction protein, HTH_7